Diglucosyl-diacylglycerol biosynthesis in Bacillus licheniformis (strain ATCC 14580 / DSM 13 / JCM 2505 / CCUG 7422 / NBRC 12200 / NCIMB 9375 / NCTC 10341 / NRRL NRS-1264 / Gibson 46)

Class: Glycolipid metabolism

Member: Processive diacylglycerol beta-glucosyltransferase, gene ugtP (BLi02330), UniProt Q65IA4, EC 2.4.1.315
  a 1,2-diacyl-3-O-(beta-D-glucopyranosyl)-sn-glycerol + UDP-alpha-D-glucose = a 1,2-diacyl-3-O-(beta-D-Glc-(1->6)-beta-D-Glc)-sn-glycerol + UDP + H(+) [RHEA:39031]
  a 1,2-diacyl-3-O-(beta-D-Glc-(1->6)-beta-D-Glc)-sn-glycerol + UDP-alpha-D-glucose = a 1,2-diacyl-3-O-(beta-D-Glc-(1->6)-beta-D-Glc-(1->6)-beta-D-Glc)-sn-glycerol + UDP + H(+) [RHEA:39027]
  a 1,2-diacyl-sn-glycerol + UDP-alpha-D-glucose = a 1,2-diacyl-3-O-(beta-D-glucopyranosyl)-sn-glycerol + UDP + H(+) [RHEA:17285]
  Location: Cell membrane
  Function: Processive glucosyltransferase involved in the biosynthesis of both the bilayer- and non-bilayer-forming membrane glucolipids. Is able to successively transfer up to three glucosyl residues to diacylglycerol (DAG), thereby catalyzing the formation of beta-monoglucosyl-DAG (3-O-(beta-D-glucopyranosyl)-1,2-diacyl-sn-glycerol), beta-diglucosyl-DAG (3-O-(beta-D-glucopyranosyl-beta-(1->6)-D-glucopyranosyl)-1,2-diacyl-sn-glycerol) and beta-triglucosyl-DAG (3-O-(beta-D-glucopyranosyl-beta-(1->6)-D-glucopyranosyl-beta-(1->6)-D-glucopyranosyl)-1,2-diacyl-sn-glycerol). Beta-diglucosyl-DAG is the predominant glycolipid found in Bacillales and is also used as a membrane anchor for lipoteichoic acid (LTA).
  Evidence for the pathway: by sequence model
